Pathway figure: Activation and mutation of EGFR affect the efficacy of immunotherapy by influencing tumor cells and immune cells
Paper: EGFR: New Insights on Its Activation and Mutation in Tumor and Tumor Immunotherapy. Yuanzhuo Gu, et al. Adv Sci (Weinh). 2025 Sep;12(36). PMC12462975, F5
Text mining of the figure suggests these Homo sapiens genes: EGFR, STAT3, REG4, IL4, VCAM1, CD47, SIRPA, IFNG, CTNNB1, CIITA, LINC00973, IRF1, CD59, CXCL10, CCL5, CD55, C5, C3, AREG, CD4, CCL17, CCL22, CCR4, FOXP3

Caption: The activation and mutation of EGFR affect the efficacy of immunotherapy by influencing tumor cells and immune cells. A) EGFR is expressed in both tumor cells and macrophages. The EGFR signaling pathway in tumor cells affects macrophages in three ways: 1) Macrophage polarization: Tumor cell EGFR signaling promotes IL‐4 expression via the JAK‐STAT3 pathway, and ILT4 expression via the AKT and ERK1/2 pathways, driving the polarization of M1 macrophages into M2 macrophages; 2) Macrophage infiltration: ILT4 can enhance macrophage infiltration. In addition, tumor cells with EGFR signaling promote CCL2 expression through RAS and STAT3, and VCAM‐1 expression through PKC and NF‐κ B, facilitating macrophage infiltration into tumor cells; 3) Macrophage recognition: Tumor cells with EGFR signaling promote CD47 expression through the ERK‐c‐MYC, JAK‐STAT3, and PI3K/ AKT/ NF‐κ B signaling pathways. CD47 binds to macrophage SIRPα, releasing a "Don't eat me" signal that enables tumor cells to be recognized as self by macrophages and evade phagocytosis. The EGFR signaling in macrophages exerts multiple effects: 1) Macrophage polarization: Tumor‐cell‐secreted REG4 activates the EGFR‐AKT‐CREB pathway in macrophages, promoting M2 polarization; 2) Impacts on tumor cells: EGFR signaling in macrophage upregulates the expression and secretion of IL‐6 via the JNK, p38, and IKK pathways. IL‐6 then binds to the IL‐6 receptor on tumor cells, driving tumor cell proliferation; 3) Effects on other immune cells: EGFR signaling in macrophage promotes M1 macrophage activation through the NF‐κB and MAPK1/3 signaling pathways. It further leads to the secretion of pro‐inflammatory cytokines, which enhances the expression of Th1 and Th17 pro‐inflammatory genes. B) The impact of EGFR on CD8+ T cells. The EGFR signaling in tumor cells affects CD8+ T cells in three main ways: 1) Recognition by CD8+ T cells: Through EGFR signaling, tumor cells reduce APOBEC expression, lowering the TMB. Additionally, MHC I expression is inhibited by the MEK‐ERK pathway, and both MHC I and MHC II expression are suppressed by the PI3K‐AKT pathway, or via inhibiting the expression of CIITA. Tumor cells reduce their probability of being recognized by CD8+ T cells by decreasing TMB and MHC I/ II levels via modulating EGFR signaling; 2) CD8+ T cell infiltration: Tumor cells inhibit IRF1 expression through the EGFR‐PI3K‐AKT pathway, thereby suppressing the expression of CXCL10 and CCL5 and decreasing CD8+ T cell infiltration; 3) Cytotoxicity of CD8+ T cells: Tumor cells promote IL‐6 expression through the EGFR‐JAK2‐STAT3 pathway, and increase B7‐H4 expression through the MEK‐ERK pathway, and upregulate LINC00973 expression through β‐catenin. LINC00973 binds to miRNAs, protecting CD55 and CD59 mRNA from cleavage and enhancing their expression. CD55 and CD59 can decrease the secretion of cytokines essential for CD8+ T cell activation. C) The impact of EGFR on CD4+ T cells. EGFR is expressed in both tumor cells and CD4+ T cells. First, EGFR can act as an antigen, triggering an anti‐tumor immune response in CD4+ T cells; Second, tumor cell EGFR signaling promotes Treg cell infiltration. Tumor cells secrete CCL22 and CCL17, which bind to CCR4 on Tregs. Under certain circumstances, tumor cell with EGFR signaling increases MHC II expression in the absence of co‐stimulatory factors, driving the differentiation of CD4+ T cells into Tregs. Finally, the EGFR signaling of Tregs protects FOXP3 from degradation by inhibiting GSK3β, thereby enhancing the immune‐suppressive function of Tregs. The EGFR signaling of CD4+ T cells promotes Glut1 expression via the RAS‐TBK1 pathway, inducing the Warburg effect and promoting CD4+ T cell apoptosis
